[thyroglobulin]-aminoacrylate (Thyroglobulin, TG, UniProt P01266)

Organism: Homo sapiens
Cofactors: 2-Aminoacrylic acid

Reactions it takes part in
2 [thyroglobulin]-3,5-diiodo-L-tyrosine + Hydrogen peroxide => [thyroglobulin]-3,5,3'-triiodo-L-thyronine + [thyroglobulin]-aminoacrylate + 2 Water; catalysed by Thyroid peroxidase

Function
Precursor of the iodinated thyroid hormones thyroxine (T4) and triiodothyronine (T3).